Lipoamide (cpd00213) in ModelSEED biochemistry

formula C8H15NOS2, charge 0, mass 205.0; SMILES NC(=O)CCCC[C@@H]1CCSS1; InChIKey FCCDDURTIIUXBY-SSDOTTSWSA-N

Synonyms: (R)-lipoamide; 5-(1,2-dithiolan-3-yl)-pentanamide; 5-(1,2-dithiolan-3-yl)valeramide; 5-[(3R)-1,2-dithiolan-3-yl]pentanamide; 6,8-dithiooctanoic amide; DL-lipoamide; Thioctic acid amide

KEGG C00248; MetaCyc LIPOAMIDE; ChEBI 83094; BiGG lpam

Formed in:
- NAD + Dihydrolipoamide <=> NADH + H+ + Lipoamide (rxn01241, EC 1.8.1.4)
- H+ [outside] + Lipoamide [outside] <=> H+ [inside] + Lipoamide [inside] (rxn12577)
- NAD + Dihydrolipoamide => NADH + ADP + Lipoamide (rxn31657, EC 1.8.1.4)
- NADP + Dihydrolipoamide <=> NADPH + H+ + Lipoamide (rxn45532)
Consumed in:
- Pyruvate + H+ + Lipoamide <=> CO2 + S-Acetyldihydrolipoamide (rxn01242, EC 1.2.4.1)
- 2-Oxoglutarate + H+ + Lipoamide <=> CO2 + S-Succinyldihydrolipoamide (rxn01243, EC 1.2.4.2)
- H+ + 3-Methyl-2-oxobutanoate + Lipoamide <=> CO2 + S-(2-Methylpropionyl)-dihydrolipoamide (rxn01244, EC 1.2.4.4)
- H+ + 4MOP + Lipoamide <=> CO2 + S-(3-Methylbutanoyl)-dihydrolipoamide (rxn01245)
- H+ + Lipoamide + 2-Oxoadipate <=> CO2 + S-Glutaryldihydrolipoamide (rxn01424, EC 1.2.4.2)
- Lipoamide + 2-Hydroxyethyl-ThPP <=> TPP + S-Acetyldihydrolipoamide (rxn02342, EC 1.2.4.1)
- Lipoamide + 3-Carboxy-1-hydroxypropyl-ThPP <=> TPP + S-Succinyldihydrolipoamide (rxn02376, EC 1.2.4.2)
- H+ + Lipoamide + 3MOP <=> CO2 + S-(2-Methylbutanoyl)-dihydrolipoamide (rxn02950)
- 4MOP + Lipoamide <=> CO2 + S-(3-Methylbutanoyl)-dihydrolipoamide-E (rxn06031, EC 1.2.4.4)
- Lipoamide + 3MOP <=> CO2 + S-(2-Methylbutanoyl)-dihydrolipoamide-E (rxn06621, EC 1.2.4.4)
- Lipoamide + 2-Methyl-1-hydroxypropyl-TPP <=> TPP + S-(2-Methylpropionyl)-dihydrolipoamide (rxn07431, EC 1.2.4.4)
- Lipoamide + 3-Methyl-1-hydroxybutyl-TPP <=> TPP + H+ + S-(3-Methylbutanoyl)-dihydrolipoamide-E (rxn07433, EC 1.2.4.4)
- Lipoamide + 2-Methyl-1-hydroxybutyl-TPP <=> TPP + H+ + S-(2-Methylbutanoyl)-dihydrolipoamide-E (rxn07435, EC 1.2.4.4)
- Glycine + H+ + Lipoamide <=> CO2 + S-aminomethyldihydrolipoamide (rxn09499)
- Lipoamide + 2-Oxoadipate <=> CO2 + S-Glutaryldihydrolipoamide-E (rxn11955, EC 1.2.4.2)
- Glycine + Lipoamide <=> CO2 + S-Aminomethyldihydrolipoylprotein (rxn12978)
- H+ + Lipoamide + 3-Methyl-2-oxopentanoate <=> CO2 + S-(2-Methylbutanoyl)-dihydrolipoamide (rxn31250, EC 1.2.4.4)
- Lipoamide + 2-Methyl-1-hydroxybutyl-TPP <=> TPP + S-(2-Methylbutanoyl)-dihydrolipoamide (rxn35550)
- Lipoamide + 3-Methyl-1-hydroxybutyl-TPP <=> TPP + S-(3-Methylbutanoyl)-dihydrolipoamide (rxn35552)